Polypeptide chain elongation in Treponema pallidum (strain DSM 117211 / Nichols)

Class: Protein biosynthesis

Member: Elongation factor P, gene efp (TP_0525), UniProt O83537
  Location: Cytoplasm
  Function: Involved in peptide bond synthesis. Stimulates efficient translation and peptide-bond synthesis on native or reconstituted 70S ribosomes in vitro. Probably functions indirectly by altering the affinity of the ribosome for aminoacyl-tRNA, thus increasing their reactivity as acceptors for peptidyl transferase (By similarity).
